Organism: Drosophila melanogaster

Receptors in cell-cell communication lists:
1. fz4 (Frizzled-4): listed by FlyPhoneDB, FlyPhoneDB2; WNT signaling pathway; high rank; annotation
2. fz (Frizzled): listed by FlyPhoneDB2; other; moderate rank; prediction
3. fz2 (Frizzled-2): listed by FlyPhoneDB2; other; moderate rank; prediction
4. otk (Tyrosine-protein kinase-like otk): listed by FlyPhoneDB2; other; moderate rank; prediction

Ligand: wntD
Protein name: Wnt inhibitor of Dorsal protein